AGPAT2, 1-acylglycerol-3-phosphate O-acyltransferase 2 (Homo sapiens)

Lipid-related gene in the LIPID MAPS Proteome Database (LMP000277). Gene ID 10555. UniProt O15120.

Synonyms: 1-AGPAT2; BSCL; BSCL1; LPAAB; LPAAT-beta
Map Location: 9q34.3
EC Number: 2.3.1.51
Summary: This gene encodes a member of the 1-acylglycerol-3-phosphate O-acyltransferase family. The protein is located within the endoplasmic reticulum membrane and converts lysophosphatidic acid to phosphatidic acid, the second step in de novo phospholipid biosynthesis. Mutations in this gene have been associated with congenital generalized lipodystrophy (CGL), or Berardinelli-Seip syndrome, a disease characterized by a near absence of adipose tissue and severe insulin resistance. Alternate transcriptional splice variants, encoding different isoforms, have been characterized. [provided by RefSeq, Jul 2008]
Catalytic Activity: Acyl-CoA + 1-acyl-sn-glycerol 3-phosphate = CoA + 1,2-diacyl-sn-glycerol 3-phosphate. {ECO
Disease: Congenital generalized lipodystrophy 1 (CGL1) [MIM
Function: Converts lysophosphatidic acid (LPA) into phosphatidic acid by incorporating an acyl moiety at the sn-2 position of the glycerol backbone. {ECO
Pathway: Phospholipid metabolism; CDP-diacylglycerol biosynthesis; CDP-diacylglycerol from sn-glycerol 3-phosphate: step 2/3.
Similarity: Belongs to the 1-acyl-sn-glycerol-3-phosphate acyltransferase family.
Subcellular Location: Endoplasmic reticulum membrane ; Multi-pass membrane protein .
Tissue Specificity: Expressed predominantly in adipose tissue, pancreas and liver.
KEGG pathways: Fat digestion and absorption
Reactome pathways: Synthesis of PA
GO function: 1-acylglycerol-3-phosphate O-acyltransferase activity (NAS)
GO process: CDP-diacylglycerol biosynthetic process (IEA); cellular lipid metabolic process (TAS); epidermis development (IEA); glycerophospholipid biosynthetic process (TAS); phosphatidic acid biosynthetic process (IGI); phospholipid metabolic process (NAS); positive regulation of cytokine production (IMP); positive regulation of cytokine-mediated signaling pathway (IC); small molecule metabolic process (TAS); triglyceride biosynthetic process (TAS)
GO component: endoplasmic reticulum (ISS); endoplasmic reticulum membrane (TAS); integral component of membrane (IEA)
Domains: 1-acyl-sn-glycerol-3-phosphate acyltransferase; Phospholipid/glycerol acyltransferase